# Phenoxymethylpenicillin
KEGG drug group DG00535
Also called: Penicillin V

## Class
Antibacterial
DG01710  beta-Lactam antibiotic
DG01713  Penicillin skeleton group
DG01480  Penicillin
DG01778  beta-Lactamase sensitive penicillin

## Members
D05411  Penicillin V (USP); Phenoxymethylpenicillin (INN)
D00497  Penicillin V potassium (USP); Phenoxymethylpenicillin potassium (JAN)  <US>
D02405  Penicillin V benzathine (USP)
D02506  Phenoxymethylpenicillin benzathine (JAN)
D05413  Penicillin V hydrabamine (USP)
D08360  Phenoxymethylpenicillin calcium

## Comment
ATC code: J01CE02
